POLDIP2 (Homo sapiens): relations recorded in Comparative Toxicogenomics Database
Pathway Commons computed the links between genes from records about chemicals. Many just mean that two genes share a chemical or a treatment in the cited papers.

POLDIP2 has its expression controlled by FGF2 [PMID 37664457].
POLDIP2 has its state changed by OGA.
POLDIP2 is affected by 4,4'-sulfonyldiphenol [PMID 34186270]; 5-aza-2'-deoxycytidine [PMID 23300844]; Aflatoxin B2 alpha [PMID 30157460]; Arsenic Trioxide [PMID 20458559]; FR900359 [PMID 37730182]; all-trans-retinoic acid [PMID 33167477]; atrazine [PMID 22378314]; cisplatin [PMID 23300844]; copper(II) sulfate [PMID 19549813]; coumarin [PMID 35688186]; coumestrol [PMID 19167446]; cyclosporin A [PMID 20106945]; enzyme inhibitor [PMID 23301498]; ivermectin [PMID 32959892]; paracetamol [PMID 25704631]; quercetin [PMID 15221776]; sodium arsenite [PMID 34032870].